One subsystem of Model Exported from COBRA Toolbox (BioModels MODEL2408040004), a genome-scale metabolic model of an unnamed organism: 16 reactions and 12 genes.

1. UREA1, EC 2.3.1.1
   L-Glutamate + Acetyl-CoA → CoA + N-Acetyl-L-glutamate  (cytoplasm)
   Genes: COBRAProtein234

2. UREA2, EC 2.7.2.8
   Adenosine 5'-triphosphate + N-Acetyl-L-glutamate → Adenosine 5'-diphosphate + N-Acetyl-L-glutamate 5-phosphate  (cytoplasm)
   Genes: COBRAProtein235

3. UREA3, EC 1.2.1.38
   Hydron + NADPH + N-Acetyl-L-glutamate 5-phosphate → Orthophosphate + NADP+ + N-Acetyl-L-glutamate 5-semialdehyde  (cytoplasm)
   Genes: COBRAProtein236

4. UREA4, EC 2.6.1.11
   L-Glutamate + N-Acetyl-L-glutamate 5-semialdehyde → 2-Oxoglutarate + N-Acetylornithine  (cytoplasm)

5. UREA5, EC 2.3.1.35
   L-Glutamate + N-Acetylornithine ⇌ L-Ornithine + N-Acetyl-L-glutamate  (cytoplasm)
   Genes: COBRAProtein234

6. ARG1, EC 2.1.3.3
   Carbamoyl phosphate + L-Ornithine ⇌ Orthophosphate + L-Citrulline  (cytoplasm)
   Genes: COBRAProtein198

7. ARG3, EC 4.1.1.17
   L-Ornithine → CO2 + Putrescine  (cytoplasm)
   Genes: COBRAProtein200
   Note: ?? Not in metacyc

8. ARG5, EC 2.5.1.16
   Putrescine + S-Adenosylmethioninamine → Hydron + 5'-Methylthioadenosine + Spermidine  (cytoplasm)
   Genes: COBRAProtein202

9. PRO2, EC 1.2.1.41
   Hydron + NADPH + L-Glutamyl 5-phosphate → Orthophosphate + NADP+ + L-Glutamate 5-semialdehyde  (cytoplasm)
   Genes: COBRAProtein195

10. PRO3
   L-Glutamate 5-semialdehyde ⇌ H2O + 1-Pyrroline-5-carboxylate  (cytoplasm)

11. PRO4, EC 1.5.1.2
   Hydron + NADPH + 1-Pyrroline-5-carboxylate → L-Proline + NADP+  (cytoplasm)
   Genes: COBRAProtein196

12. PRO5, EC 5.1.1.4
   L-Proline ⇌ D-Proline  (cytoplasm)
   Genes: COBRAProtein197

13. ARG4, EC 4.1.1.50
   Hydron + S-adenosyl-L-methionine → CO2 + S-Adenosylmethioninamine  (cytoplasm)
   Genes: COBRAProtein201

14. ARG6, EC 2.5.1.16
   S-Adenosylmethioninamine + Spermidine → Hydron + 5'-Methylthioadenosine + Spermine  (cytoplasm)
   Genes: COBRAProtein202
   Note: ?? Not in metacyc

15. ARG2, EC 2.7.2.2
   H2O + Adenosine 5'-diphosphate + Carbamoyl phosphate ⇌ Adenosine 5'-triphosphate + Ammonia + Bicarbonate  (cytoplasm)
   Genes: COBRAProtein199

16. PRO1, EC 2.7.2.11
   Adenosine 5'-triphosphate + L-Glutamate → Adenosine 5'-diphosphate + L-Glutamyl 5-phosphate  (cytoplasm)
   Genes: COBRAProtein194

Genes: COBRAProtein194, COBRAProtein195, COBRAProtein196, COBRAProtein197, COBRAProtein198, COBRAProtein199, COBRAProtein200, COBRAProtein201, COBRAProtein202, COBRAProtein234, COBRAProtein235, COBRAProtein236

Subsystem: Arginine and proline metabolism